MNXR191636: desmethyl-dehydro-dechlorogriseofulvin synthase

Reaction: desmethyl-dehydro-dechlorogriseofulvin (MNXM148213) + NADP(+) (MNXM5) + 2 H2O (WATER) = 2 H(+) (MNXM1) + griseophenone C (MNXM55681) + O2 (MNXM735438) + NADPH (MNXM738702)
Mass and charge balanced.

The same reaction in each source database:
- ModelSEED rxn43008 (desmethyl-dehydro-dechlorogriseofulvin synthase): NADPH + O2 + 2 H+ + Griseophenone C = 2 H2O + NADP + desmethyl-dehydro-dechlorogriseofulvin
